# P2RX7
Organism: Homo sapiens
Identifier: Q99572
Protein name: P2X purinoceptor 7

Regulation collected from pathway and interaction resources:
CAMP (Cathelicidin antimicrobial peptide) activates P2RX7 [CellTalkDB, Cellinker, EMBRACE, Fantom5, InnateDB, STRING, iTALK, scConnect; PMID 30847383, 16493063, 15067080, 18765670]
Signalling regulators without a cited paper, each inhibits P2RX7: ENTPD1 [Wang]
E2F4 (Transcription factor E2F4) regulates transcription of P2RX7 [HTRIdb; PMID 17531812]
FOXP3 (Forkhead box protein P3) regulates transcription of P2RX7 [HTRIdb; PMID 20554955]
hsa-miR-150 targets the mRNA of P2RX7 [miRTarBase; PMID 18682393]
hsa-miR-186 targets the mRNA of P2RX7 [miRTarBase; PMID 18682393]
hsa-miR-216b-3p targets the mRNA of P2RX7 [ncRDeathDB; PMID 25078617]
hsa-miR-216b-5p targets the mRNA of P2RX7 [ncRDeathDB; PMID 25078617]
5957 acts on P2RX7 [Guide2Pharma; PMID 12213051]
Binding partners, no direction known: ABL1 [DOMINO, SPIKE; PMID 17474147]; ACTB [HPRD, SPIKE; PMID 11707406, 16189514]; KRT31 [HuRI, IntAct; PMID 25416956, 32296183]; NCK1 [DOMINO, SPIKE; PMID 17474147]

Intercellular roles and location: cell surface, extracellular, intracellular, ion channel, plasma membrane, plasma membrane transmembrane, receptor, transmembrane, transmembrane predicted, transporter